Type: protein
Organism: Homo sapiens

Targets:
[this protein] up-regulates ECM_synthesis (phenotype). PMID 12778132
[this protein] up-regulates the activity of A1/b1 integrin (complex) by binding. PMID 35267698
[this protein] up-regulates the activity of A2/b1 integrin (complex) by binding. PMID 12123670

Regulator: COL4A1
Identifier: P02462
Protein name: Collagen alpha-1(IV) chain